Transport: reactions of human microbiome metabolites

Source: MiMeDB, the Microbial Metabolites Database

Reactions (main precursor => main product)
L-Threonine => Adenosine monophosphate; enzyme: Threonine/serine transporter tdcC; found in 1 microbe, among them Escherichia coli; source PathBank
Water => Hydrogen Ion; enzyme: Carnitine transport ATP-binding protein OpuCA; found in 5 microbes, among them Listeria monocytogenes, Bacillus subtilis, Lactococcus lactis; source RHEA
Water => Hydrogen Ion; enzyme: Glutamate/aspartate import ATP-binding protein GltL; found in 4 microbes, among them Escherichia coli, Corynebacterium glutamicum, Corynebacterium efficiens; source RHEA
Water => Hydrogen Ion; enzyme: Cobalamin import ATP-binding protein BtuD; found in 52 microbes, among them Halobacterium salinarum, Escherichia coli, Yersinia enterocolitica, Vibrio cholerae, Vibrio campbellii, Citrobacter koseri, Shigella boydii, Salmonella enterica, Vibrio splendidus, Shigella flexneri, Shigella dysenteriae, Shigella sonnei, pseudotuberculosis, Pectobacterium atrosepticum, Photobacterium profundum, Vibrio vulnificus, Photorhabdus luminescens, Vibrio parahaemolyticus, Yersinia pestis; source RHEA
Molybdate => Molybdate; enzyme: Molybdenum import ATP-binding protein ModC; found in 75 microbes, among them Escherichia coli, Azotobacter vinelandii, Haemophilus influenzae, Shigella flexneri, Mycobacterium tuberculosis, Rhodobacter capsulatus, Granulibacter bethesdensis, Shewanella sp. MR-4, Shewanella sp. MR-7, Alcanivorax borkumensis, Rhodopseudomonas palustris, Yersinia pestis, Rhizobium leguminosarum, Saccharophagus degradans, Rhodoferax ferrireducens, Rhizobium etli, Rhodospirillum rubrum, Hahella chejuensis, Magnetospirillum magneticum, Brucella abortus, Shigella boydii, Shigella dysenteriae, Pseudomonas fluorescens, Thiobacillus denitrificans, Shigella sonnei, Dechloromonas aromatica, Pseudomonas syringae, Salmonella enterica, Vibrio fischeri, Aromatoleum aromaticum, Methylococcus capsulatus, succiniciproducens, pseudotuberculosis, Pectobacterium atrosepticum, Photobacterium profundum, Vibrio vulnificus, Photorhabdus luminescens, Haemophilus ducreyi, Bordetella pertussis, Bordetella parapertussis, Bordetella bronchiseptica, Vibrio parahaemolyticus, Pseudomonas putida, Bradyrhizobium japonicum, Shewanella oneidensis, Brucella suis, Agrobacterium tumefaciens, Brucella melitensis, Sinorhizobium meliloti, Mesorhizobium japonicum, Pasteurella multocida, Pseudomonas aeruginosa, Vibrio cholerae; source RHEA
Water => Hydrogen Ion; enzyme: Di/tripeptide transport ATP-binding protein DppD; found in 12 microbes, among them Pseudomonas aeruginosa, Lactococcus lactis, Escherichia coli, Shigella flexneri, Bacillus subtilis, Haemophilus influenzae, Thermoanaerobacter tengcongensis; source RHEA
N-Acetylneuraminic acid => N-Acetylneuraminic acid; enzyme: Sialic acid transporter NanT; found in 47 microbes, among them Yersinia pestis, pseudotuberculosis, Cronobacter sakazakii, Escherichia coli, Citrobacter koseri, Salmonella enterica, Shigella boydii, Escherichia fergusonii, Shigella flexneri; source RHEA
Adenosine triphosphate => diphosphate; enzyme: Very long-chain fatty acid transport protein; found in 2 microbes, among them Bipolaris maydis, Saccharomyces cerevisiae; source RHEA
N-acetyl-beta-D-muramate-(1->4)-N-acetyl-D-glucosamine => L-Histidine; enzyme: PTS system MurNAc-GlcNAc-specific EIIBC component; found in 13 microbes, among them Staphylococcus aureus, Staphylococcus saprophyticus, Staphylococcus haemolyticus, Staphylococcus epidermidis; source RHEA